Stress kinases in the modulation of metabolism and energy balance
Stress kinases in the modulation of metabolism and energy balance. Elisa Manieri, et al. J Mol Endocrinol. ;55(2):R11-R22. PMC5176079, Figure 1

Like all MAPK family members, the SAPKs, JNKs and p38s, are activated by a phosphorylation cascade. SAPKs are activated by stimuli such as cytokines and free fatty acids, which are abundant in the obese-state. Activation culminates with the phosphorylation of specific target proteins, inducing the appropriate cell response depending on the cell stimulus.

Possible Homo sapiens genes, matched automatically to the figure's text: IRS1, EEF2K, ATF2, ELK1, JUND
